# GTF2H5
Organism: Homo sapiens
Modification: phosphorylation
Protein name: General transcription factor IIH subunit 5

Substrates and sites (the sources may list a subunit or partner of the modifying enzyme):
- AR: Ser516 [SIGNOR; PMID 21157430]
- E2F1: Ser403 [HPRD, KEA, PhosphoSite, SIGNOR, Sparser, phosphoELM; PMID 10428966, 17050006]
- ESR1: Ser118 [SIGNOR; PMID 10949034]
- NR5A1: Ser203 [SIGNOR; PMID 17901130]
- POLR2A: Ser1619 [SIGNOR; PMID 14662762, 24746699]; Ser1626 [SIGNOR; PMID 14662762, 24746699]; Ser1647 [SIGNOR; PMID 14662762, 24746699]; Ser1654 [SIGNOR; PMID 14662762, 24746699]; Ser1668 [SIGNOR; PMID 14662762, 24746699]; Ser1675 [SIGNOR; PMID 14662762, 24746699]; Ser1696 [SIGNOR; PMID 14662762, 24746699]; Ser1717 [SIGNOR; PMID 14662762, 24746699]; Ser1724 [SIGNOR; PMID 14662762, 24746699]; Ser1738 [SIGNOR; PMID 14662762, 24746699]; Ser1766 [SIGNOR; PMID 14662762, 24746699]; Ser1787 [SIGNOR; PMID 14662762, 24746699]; Ser1864 [SIGNOR; PMID 14662762, 24746699]; Ser1871 [SIGNOR; PMID 14662762, 24746699]; Ser1882 [SIGNOR; PMID 14662762, 24746699]; Ser1892 [SIGNOR; PMID 14662762, 24746699]; Ser1899 [SIGNOR; PMID 14662762, 24746699]; Ser1913 [SIGNOR; PMID 14662762, 24746699]; Ser1920 [SIGNOR; PMID 14662762, 24746699]; Ser1927 [SIGNOR; PMID 14662762, 24746699]; Ser1934 [SIGNOR; PMID 14662762, 24746699]; Ser1944 [SIGNOR; PMID 14662762, 24746699]; Ser1951 [SIGNOR; PMID 14662762, 24746699]
- RARA: Ser77 [RLIMS-P, SIGNOR; PMID 11955452, 16275922, 9230306]